Relations of Homo sapiens RECQL4 in Comparative Toxicogenomics Database, through Pathway Commons
Pathway Commons computed the links between genes from records about chemicals. Many just mean that two genes share a chemical or a treatment in the cited papers.

RECQL4 has its expression controlled by TP53 [PMID 15016801].
RECQL4 is affected by (+)-catechin [PMID 24763279]; 1,1,1-Trichloro-2-(o-chlorophenyl)-2-(p-chlorophenyl)ethane [PMID 30822522]; 5-fluorouracil; CGP 52608 [PMID 28238834]; Copper [PMID 20971185]; Enterolactone [PMID 19167446]; FR900359 [PMID 37730182]; N(alpha)-methyl-L-tryptophan [PMID 31054353]; Resveratrol [PMID 19167446, 23557933]; Vincristine [PMID 23649840]; aristolochic acid A [PMID 33212167]; benzo[a]pyrene [PMID 32234424]; bisphenol A [PMID 25181051, 29275510, 30816183, 32528016, 34947998]; bortezomib [PMID 20977926]; calcitriol [PMID 21592394]; cisplatin [PMID 27392435, 27594783]; copper(II) sulfate [PMID 19549813]; coumestrol [PMID 19167446]; cyclosporin A [PMID 27989131]; diazinon [PMID 22964155]; dioxygen [PMID 26516004]; hydroquinone [PMID 15452088]; lead(0) [PMID 19921347]; methylarsonous acid [PMID 24625837]; perfluorooctanoic acid [PMID 36326898].
RECQL4 is affected by propanal [PMID 26079696]; quercetin [PMID 21632981]; rotenone [PMID 29955902]; sodium arsenite [PMID 34032870]; sulindac sulfide [PMID 16184548]; sunitinib [PMID 31533062]; testosterone [PMID 21592394]; troglitazone [PMID 19140230]; valproic acid [PMID 25979313, 29154799].
RECQL4 is in a complex with RORA.